MNXR169330: reaction in the MetaNetX namespace

Reaction: 5'-deoxyadenosine (MNXM1103313) + 2 H(+) (MNXM1) + L-methionine (MNXM738804) + 3,8-divinyl protochlorophyllide a (MNXM741307) = Mg-13(1)-oxoprotoporphyrin 13-monomethyl ester (MNXM1352) + S-adenosyl-L-methionine (MNXM1363767)
Mass and charge balanced.
Compounds:
- 5'-deoxyadenosine (MNXM1103313; chebi:17319), C10H13N5O3, charge 0, SMILES C[C@H]1O[C@@H](N2C=NC3=C2N=CN=C3N)[C@H](O)[C@@H]1O
- H(+) (MNXM1; mnx:PROTON), H, charge 1, SMILES [H+]
- L-methionine (MNXM738804; chebi:57844), C5H11NO2S, charge 0, SMILES CSCC[C@H]([NH3+])C(=O)[O-]
- 3,8-divinyl protochlorophyllide a (MNXM741307; chebi:58632), C35H28MgN4O5, charge -2, SMILES C=CC1=C(C)C2=CC3=[N+]4C(=C5C6=C(C(=O)[C-]5C(=O)OC)C(C)=C5C=C7C(C=C)=C(C)C8=[N+]7[Mg-2]4(N2C1=C8)N56)C(CCC(=O)[O-])=C3C
- Mg-13(1)-oxoprotoporphyrin 13-monomethyl ester (MNXM1352; chebi:60490), C35H31MgN4O5, charge -1, SMILES C=CC1=C(C)C2=CC3=[N+]4C(=CC5=C(C(=O)CC(=O)OC)C(C)=C6C=C7C(C=C)=C(C)C8=[N+]7[Mg-2]4(N2C1=C8)N65)C(CCC(=O)[O-])=C3C
- S-adenosyl-L-methionine (MNXM1363767; chebi:59789), C15H23N6O5S, charge 1, SMILES C[S+](CC[C@H]([NH3+])C(=O)[O-])C[C@H]1O[C@@H](N2C=NC3=C2N=CN=C3N)[C@H](O)[C@@H]1O

The same reaction in each source database:
- Rhea 49108: Mg-13(1)-oxoprotoporphyrin 13-monomethyl ester + S-adenosyl-L-methionine = 3,8-divinyl protochlorophyllide a + 5'-deoxyadenosine + L-methionine + 2 H(+)
